Pathway figure: Possible Wnt pathway‐related therapeutic targets in CLL
Paper: Wnt signalling pathways in chronic lymphocytic leukaemia and B‐cell lymphomas. Pavlína Janovská, et al. Br J Pharmacol. 2017 Dec;174(24):4701-4715. PMC5727250, F3
Automatic matches of the figure's words to Homo sapiens gene names (unchecked): CTNNB1, LEF1, ROR1

Caption: Possible Wnt pathway‐related therapeutic targets in CLL. Scheme summarizes the candidate therapeutic targets in CLL and their position in the Wnt pathway. Examples of compounds tested in the preclinical or early phase clinical trials are shown. See text for details.
